# Glycine receptor (TC 1.A.9.3)
Organism: Homo sapiens
Source: UniProt family, subfamily

Members (4):
- GLRA1, GLRA2, GLRA3, GLRB